Text mining of the figure suggests these Homo sapiens genes: WNT7A, PAX2, EMX2, FGFR2, GRB2, SMAD5, SMAD1, DACH1, DACH2, TF, DMRT1, WNT4, GATA3, WNT9B
Text mining of the figure suggests these Mus musculus genes: H22, Wnt7a, Pax2, Emx2, Fgfr2, Grb2, ras, Baa1, Smad5, Smad1, Dach1, Dach2, Dmrt1, Wnt4, Gata3, Wnt9b

Caption: Cellular mechanisms and molecular pathways in Müllerian duct development. Several cellular mechanisms chronologically succeed during chicken Müllerian duct development (A). In (B), early stages in Müllerian duct development are governed by the BMP pathway regulating Pax2, activating the FGF/RAS/ERK pathway and promoting Lim1 expression and apical constriction control. Dach1/2 and Pax2 also regulate Lim1. Later, development proceeds through rostral-caudal elongation depending on Wolffian paracrine signals, such as Lim1-regulated Wnt9b, which activates the Wnt Canonical pathway. Besides, the PI3k/Akt pathway, coelomic epithelium signaling and Wnt4, Gata3, Gpr56, and Dmrt1 regulate elongation. Genes/pathways in bold are expressed/intrinsic to Müllerian epithelial cells, genes in light are expressed by mesonephric mesenchymal cells and genes in gray are expressed by Wolffian epithelial cells.
Paper: Mechanistic Drivers of Müllerian Duct Development and Differentiation Into the Oviduct. Laura Santana Gonzalez, et al. Front Cell Dev Biol. 2021;9:605301. PMC7982813, F2
Pathway figure: Cellular mechanisms and molecular pathways in Müllerian duct development
